CCDC162P (Homo sapiens): relations recorded in Comparative Toxicogenomics Database

CCDC162P is affected by 17beta-estradiol [PMID 31614463]; aflatoxin B1 [PMID 30157460]; aristolochic acid A [PMID 33212167]; benzo[a]pyrene [PMID 27901495, 30157460]; cisplatin [PMID 27392435]; crocidolite asbestos [PMID 29523930]; tris(2-butoxyethyl) phosphate [PMID 29024780]; urethane [PMID 28818685].